A KEGG ortholog group

Pathways
* RNA polymerase (map03020)

Functional classification
* KEGG Orthology (KO) > Brite Hierarchies > Protein families: genetic information processing > Transcription machinery
* Enzymes > 2. Transferases > 2.7  Transferring phosphorus-containing groups > 2.7.7  Nucleotidyltransferases > 2.7.7.6  DNA-directed RNA polymerase
* Transcription machinery > Prokaryotic type > Archaeal type > RNA polymerase > Core subunits
* RNA polymerases [br01611.html] > RNA polymerases in prokaryotes and eukaryotes

Name of this ortholog: DNA-directed RNA polymerase subunit P
KEGG ortholog K03059
Symbol: rpoP
EC: 2.7.7.6

Cross-references
* COG: COG1996
* GO: 0003899

References
* Hirata A and Murakami KS. Archaeal RNA polymerase. Curr Opin Struct Biol 19:724-31 (2009) doi:10.1016/j.sbi.2009.10.006
